(Gal)5 (GalNAc)2 (Glc)1 (GlcNAc)1 (Neu5Gc)1 (Cer)1
KEGG glycan G03965

Properties
* Mass: 1889.7 (Cer)
* Composition: (Gal)5 (GalNAc)2 (Glc)1 (GlcNAc)1 (Neu5Gc)1 (Cer)1

Cross-references
* CCSD
* GlyTouCan: G21427VY
* JCGGDB: JCGG-STR000787
